BJORN_CBF2_UP
Arabidopsis thaliana, PlantGSEA

Over-expressor of the response in CBF2 (Table  S7 PubmedID:18088337)

Collection: Literature

Genes (132):
- XTH31 (xyloglucan endo-transglycosylase-related 8)
- NAS1 (nicotianamine synthase 1)
- AT1G67360 (Rubber elongation factor protein (REF))
- PAP1 (production of anthocyanin pigment 1)
- ARPN (plantacyanin)
- AT4G38950 (ATP binding microtubule motor family protein)
- AT1G60590 (Pectin lyase-like superfamily protein)
- AT2G33180 (uncharacterized protein)
- NDPK3 (nucleoside diphosphate kinase 3)
- NAF1 (nuclear assembly factor 1)
- ANT (Integrase-type DNA-binding superfamily protein)
- AT4G28780 (GDSL-like Lipase/Acylhydrolase superfamily protein)
- EMB2083 (AAA-type ATPase family protein)
- AT4G11190 (Disease resistance-responsive (dirigent-like protein) family protein)
- AT1G09660 (RNA-binding KH domain-containing protein)
- MEE3 (Homeodomain-like superfamily protein)
- ELIP2 (Chlorophyll A-B binding family protein)
- TT4 (Chalcone and stilbene synthase family protein)
- AT1G23205 (Plant invertase/pectin methylesterase inhibitor superfamily protein)
- AT2G40130 (Double Clp-N motif-containing P-loop nucleoside triphosphate hydrolases superfamily protein)
- HXK2 (hexokinase 2)
- CCA1 (circadian clock associated 1)
- EMB2369 (tRNA synthetase class I (I, L, M and V) family protein)
- PR1 (pathogenesis-related protein 1)
- ACA1
- ROC2 (rotamase cyclophilin 2)
- DBE1 (debranching enzyme 1)
- smB (small nuclear ribonucleoprotein associated protein B)
- AT4G29590 (S-adenosyl-L-methionine-dependent methyltransferases superfamily protein)
- ATSPS4F (Sucrose-phosphate synthase family protein)
- AT4G24175 (kinesin-like protein)
- eIFiso4G2 (MIF4G domain-containing protein / MA3 domain-containing protein)
- AT2G40400 (DUF399 family protein, putative (DUF399 and DUF3411))
- AT2G21860 (violaxanthin de-epoxidase-like protein)
- CR88 (Chaperone protein htpG family protein)
- AT1G26880 (Ribosomal protein L34e superfamily protein)
- ABCC4 (multidrug resistance-associated protein 4)
- F3H (flavanone 3-hydroxylase)
- CYP81D5 (cytochrome P450, family 81, subfamily D, polypeptide 5)
- HDT4 (histone deacetylase-related / HD-like protein)
- CPN60A (chaperonin-60alpha)
- FIB2 (fibrillarin 2)
- AT1G51380 (DEA(D/H)-box RNA helicase family protein)
- AT4G18810 (NAD(P)-binding Rossmann-fold superfamily protein)
- BETA-VPE (beta vacuolar processing enzyme)
- WRKY42 (WRKY family transcription factor)
- AT4G14320 (Zinc-binding ribosomal protein family protein)
- AT2G35040 (AICARFT/IMPCHase bienzyme family protein)
- UCN (Protein kinase superfamily protein)
- CSLG1 (cellulose synthase like G1)
- MCM2 (minichromosome maintenance (MCM2/3/5) family protein)
- AT2G37510 (RNA-binding (RRM/RBD/RNP motifs) family protein)
- AT2G37160 (Transducin/WD40 repeat-like superfamily protein)
- AT4G24130 (DUF538 family protein (Protein of unknown function, DUF538))
- AT4G29650 (Cytidine/deoxycytidylate deaminase family protein)
- EXPB1 (expansin B1)
- AT2G14880 (SWIB/MDM2 domain superfamily protein)
- LOL2 (lsd one like 2)
- UNE10 (basic helix-loop-helix (bHLH) DNA-binding superfamily protein)
- AT2G19750 (Ribosomal protein S30 family protein)
- AT2G32640 (Lycopene beta/epsilon cyclase protein)
- AT2G21210 (SAUR-like auxin-responsive protein family)
- FADA (fatty acid desaturase A)
- AT3G51870 (Mitochondrial substrate carrier family protein)
- AT5G10920 (L-Aspartase-like family protein)
- AT2G30150 (UDP-Glycosyltransferase superfamily protein)
- FAS1 (chromatin assembly factor-1 (FASCIATA1) (FAS1))
- AAO2 (aldehyde oxidase 2)
- NIH (nuclear DEIH-boxhelicase)
- SVR7 (pentatricopeptide (PPR) repeat-containing protein)
- AT1G72730 (DEA(D/H)-box RNA helicase family protein)
- AT2G40010 (Ribosomal protein L10 family protein)
- AZI1 (azelaic acid induced 1)
- SWA1 (transducin family protein / WD-40 repeat family protein)
- AT2G22360 (DNAJ heat shock family protein)
- GPX7 (glutathione peroxidase 7)
- AT1G13160 (ARM repeat superfamily protein)
- AT1G20950 (Phosphofructokinase family protein)
- FLA15 (FASCICLIN-like arabinogalactan protein 15 precursor)
- DFR (dihydroflavonol 4-reductase)
- ENODL14 (early nodulin-like protein 14)
- CYP77B1 (cytochrome P450, family 77, subfamily B, polypeptide 1)
- RHM1 (rhamnose biosynthesis 1)
- ABCC2 (multidrug resistance-associated protein 2)
- ASE2 (GLN phosphoribosyl pyrophosphate amidotransferase 2)
- CSLG3 (cellulose synthase like G3)
- PGK (phosphoglycerate kinase)
- BGLU9 (beta glucosidase 9)
- AT4G10480 (Nascent polypeptide-associated complex (NAC), alpha subunit family protein)
- AT2G32060 (Ribosomal protein L7Ae/L30e/S12e/Gadd45 family protein)
- ADK (adenosine kinase)
- AMT1;2 (ammonium transporter 1;2)
- BBC1 (breast basic conserved 1)
- PTAC12 (plastid transcriptionally active 12)
- UGT74D1 (UDP-glucosyl transferase 74D1)
- UMAMIT12 (nodulin MtN21 /EamA-like transporter family protein)
- AT2G22510 (hydroxyproline-rich glycoprotein family protein)
- TT5 (Chalcone-flavanone isomerase family protein)
- FaTA (fatA acyl-ACP thioesterase)
- BBX18 (B-box zinc finger family protein)
- FSD3 (Fe superoxide dismutase 3)
- SPL9 (squamosa promoter binding protein-like 9)
- LHCB4.3 (light harvesting complex photosystem II)
- PDX1L4 (putative PDX1-like protein 4)
- APR2 (5'adenylylphosphosulfate reductase 2)
- ARF10 (auxin response factor 10)
- SOUL-1 (SOUL heme-binding family protein)
- iPGAM1 (Phosphoglycerate mutase, 2,3-bisphosphoglycerate-independent)
- AT3G52040 (2,3-bisphosphoglycerate-dependent phosphoglycerate mutase)
- BAM2 (beta-amylase 2)
- AT4G02850 (phenazine biosynthesis PhzC/PhzF family protein)
- MCM3 (Minichromosome maintenance (MCM2/3/5) family protein)
- CYP707A2 (cytochrome P450, family 707, subfamily A, polypeptide 2)
- BEH3 (BES1/BZR1 homolog 3)
- LAC3 (laccase 3)
- AT2G32220 (Ribosomal L27e protein family)
- AT2G20450 (Ribosomal protein L14)
- AUR2 (ataurora2)
- FLS1 (flavonol synthase 1)
- RPL3B (R-protein L3 B)
- AT5G60990 (DEA(D/H)-box RNA helicase family protein)
- TAR2 (tryptophan aminotransferase related 2)
- PPa2 (pyrophosphorylase 2)
- AT2G14460 (uncharacterized protein)
- PPC3 (phosphoenolpyruvate carboxylase 3)
- PEX11B (peroxin 11B)
- ACT11 (actin-11)
- AT4G04750 (Major facilitator superfamily protein)
- AT2G23910 (NAD(P)-binding Rossmann-fold superfamily protein)
- EMB2654 (Tetratricopeptide repeat (TPR)-like superfamily protein)
- MFDX2 (MITOCHONDRIAL FERREDOXIN 2)
- LHY (Homeodomain-like superfamily protein)
